Organism: Homo sapiens
Source: PhosphoSitePlus regulatory sites

Modified sites with a known effect (1):
- S286 phosphorylation: LHDRLRQsLRSERNN | domain Neuregulin | function: protein processing | note: induced cleavage | PMID 23720309

Protein: NRG1 (neuregulin 1)
Protein type: Cell development/differentiation; Cytokine; Ligand, receptor tyrosine kinase; Membrane protein, integral; Motility/polarity/chemotaxis
UniProt: Q02297-6
